# SR59230A
Type: synthetic organic

Targets:
1. β1-adrenoceptor [ADRB1] (agonist, partial agonist; pEC50 7.3-8.2; human; PMID 20590599, 15716385, 41485077, 36495629)
2. β1-adrenoceptor [ADRB1] (agonist, partial agonist; pKi 7.5; human; PMID 15655528, 10411574, 20590599, 41485077)
3. β1-adrenoceptor [ADRB1] (antagonist, partial agonist; pKi 7.4-8.4; human; PMID 15655528, 10411574, 20590599, 41485077, 36495629)
4. β2-adrenoceptor [ADRB2] (agonist, partial agonist; pKi 7.2-9.3; human; PMID 10411574, 14730417, 20590599, 41485077, 36495629)
5. β2-adrenoceptor [ADRB2] (agonist, partial agonist; pEC50 8.1-8.4; human; PMID 20590599, 41485077, 36495629)
6. β2-adrenoceptor [ADRB2] (antagonist; pA2 8.4; human; PMID 36495629)
7. β2-adrenoceptor [ADRB2] (antagonist; pKi 8.1-9.3; human; PMID 10411574, 20590599, 41485077, 36495629)
8. β3-adrenoceptor [ADRB3] (agonist, partial agonist; pKi 6.9-7.4; human; PMID 14730417, 21152092, 20590599, 36495629)
9. β3-adrenoceptor [ADRB3] (agonist, partial agonist; pEC50 6.5-7.6; human; PMID 20590599, 16129733, 36495629)
10. β3-adrenoceptor [ADRB3] (antagonist, partial agonist; pKi 6.9-8.4; human; PMID 10411574, 14730417, 21152092, 20590599, 36495629)
11. β3-adrenoceptor [Adrb3] (antagonist, partial agonist; pKi 8.0-8.3; mouse; PMID 16601951)
12. β3-adrenoceptor [ADRB3] (antagonist, partial agonist; pA2 7.2; human; PMID 36495629)